Short transient receptor potential channel complex, TRPC5 variant
Organism: Homo sapiens
Complex Portal accession: CPX-25776
Assembly: Homotetramer

Non-selective, multimeric cation channel permeable by Na+ and Ca2+. Activators and modulators of channel activity may include endogenous and dietary lipids and metal ions such as Zn2+. Appears to play a role in a wide range of cellular processes that require calcium signaling.

Properties: Each protein in the tetrameric receptor complex contains six transmembrane (TM) helices. Following the S6 helix, a TRP helix or so-called TRP box runs parallel to the membrane surface and is believed to play an important role in gating of TRP channels. The cytoplasmic C-terminal of each chain contains a TRP helix (TRP box) which runs parallel to the membrane surface andmay play a role in TRP channel gating. In all TRPC1-containing heteromers, TRPC1 subunits significantly decreased calcium permeation.

Gene Ontology: cation channel complex (GO:0034703); regulation of cytosolic calcium ion concentration (GO:0051480); calcium channel activity (GO:0005262); calcium ion transmembrane transport (GO:0070588)

Components:
1. TRPC5 (Short transient receptor potential channel 5, UniProt Q9UL62), 4 copies

PDB structures: 7D4P, 7D4Q, 7X6C, 7X6I, 7WDB, 8GVW, 8GVX, 7E4T
EMDB maps: EMD-30575, EMD-32436, EMD-33021, EMD-34300, EMD-33022, EMD-30987, EMD-34301
Evidence: physical interaction evidence used in manual assertion (ECO:0000353); emdb:EMD-30576
References: PMID 38273937, PMID 22157757